Pentose phosphate pathway in Zymomonas mobilis
Subsystem of Zymomonas mobilis ZM4 (BioModels BIOMD0000001088), a genome-scale metabolic model of Zymomonas mobilis. It holds 12 reactions and 9 genes.
The model assigns no subsystems; reactions are grouped by the KEGG pathway of their KEGG reaction, so a group may be only a fragment of its pathway.

reaction | equation | compartment | EC | gene rule | PMID
R02739: glucose-6-phosphate isomerase | alpha-D-Glucose 6-phosphate <=> beta-D-Glucose 6-phosphate | cytoplasm | 5.3.1.9 | P28718 [ZMO1212] | -
R02736: glucose-6-phosphate 1- dehydrogenase | NADP+; NADP; Nicotinamide adenine dinucleotide phosphate; beta-Nicotinamide adenine dinucleotide phosphate; TPN; Triphosphopyridine nucleotide; beta-NADP+ + beta-D-Glucose 6-phosphate <=> NADPH; TPNH; Reduced nicotinamide adenine dinucleotide phosphate + 3 H+;Hydron + D-Glucono-1,5-lactone 6-phosphate; 6-Phospho-D-glucono-1,5-lactone | cytoplasm | 1.1.1.49, 1.1.1.363 | P21907 [ZMO0367] | -
R02740: glucose-6-phosphate isomerase | alpha-D-Glucose 6-phosphate <=> 2 H+;Hydron + beta-D-Fructose 6-phosphate | cytoplasm | 5.3.1.9 | P28718 [ZMO1212] | -
R01057: D-Ribose 1,5-phosphomutase | H+;Hydron + D-Ribose 5-phosphate; Ribose 5-phosphate <=> alpha-D-Ribose 1-phosphate; Ribose 1-phosphate; D-Ribose 1-phosphate | cytoplasm | 5.4.2.2 | - | -
R01049: ribose-phosphate pyrophosphokinase | ATP; Adenosine 5'-triphosphate + D-Ribose 5-phosphate; Ribose 5-phosphate <=> AMP; Adenosine 5'-monophosphate; Adenylic acid; Adenylate; 5'-AMP; 5'-Adenylic acid; 5'-Adenosine monophosphate; Adenosine 5'-phosphate + H+;Hydron + 5-Phospho-alpha-D-ribose 1-diphosphate; 5-Phosphoribosyl diphosphate; 5-Phosphoribosyl 1-pyrophosphate; PRPP | cytoplasm | 2.7.6.1 | Q5NMB7 [ZMO1519] | -
R02035: 6-phosphogluconolactonase | H2O;Water + D-Glucono-1,5-lactone 6-phosphate; 6-Phospho-D-glucono-1,5-lactone => H+;Hydron + 6-Phospho-D-gluconate | cytoplasm | 3.1.1.31 | Q5NMF8 [ZMO1478] | -
R01528: 6-phosphogluconate dehydrogenase | NADP+; NADP; Nicotinamide adenine dinucleotide phosphate; beta-Nicotinamide adenine dinucleotide phosphate; TPN; Triphosphopyridine nucleotide; beta-NADP+ + 6-Phospho-D-gluconate => NADPH; TPNH; Reduced nicotinamide adenine dinucleotide phosphate + CO2; Carbon dioxide + D-Ribulose 5-phosphate | cytoplasm | 1.1.1.44 | - | -
R01529: ribulose-phosphate 3-epimerase | D-Ribulose 5-phosphate <=> D-Xylulose 5-phosphate | cytoplasm | 5.1.3.1 | Q5NRL2 [ZMO0018] | -
R01641: transketolase | D-Ribose 5-phosphate; Ribose 5-phosphate + D-Xylulose 5-phosphate <=> D-Glyceraldehyde 3-phosphate; (2R)-2-Hydroxy-3-(phosphonooxy)-propanal; Glyceraldehyde 3-phosphate + Sedoheptulose 7-phosphate; D-Sedoheptulose 7-phosphate; D-altro-Heptulose 7-phosphate; altro-Heptulose 7-phosphate | cytoplasm | 2.2.1.1 | Q5NR54 [ZMO0176] | -
R01070: fructose-bisphosphate aldolase, class I | beta-D-Fructose 1,6-bisphosphate <=> Glycerone phosphate; Dihydroxyacetone phosphate; 3-Hydroxy-2-oxopropyl phosphate + D-Glyceraldehyde 3-phosphate; (2R)-2-Hydroxy-3-(phosphonooxy)-propanal; Glyceraldehyde 3-phosphate | cytoplasm | 4.1.2.13 | Q5NR51 [ZMO0179] | -
R01056: ribose 5-phosphate isomerase B | D-Ribulose 5-phosphate <=> D-Ribose 5-phosphate; Ribose 5-phosphate | cytoplasm | 5.3.1.6 | Q5NN86 [ZMO1200] | -
R04780: fructose-1,6-bisphosphatase II | H2O;Water + beta-D-Fructose 1,6-bisphosphate => Orthophosphate; Phosphate; Phosphoric acid; Orthophosphoric acid + beta-D-Fructose 6-phosphate | cytoplasm | 3.1.3.11 | Q5NQ99 [ZMO0482] | -

Genes: P28718, Q5NQ99, Q5NR51, Q5NMF8, P21907, Q5NR54, Q5NRL2, Q5NN86, Q5NMB7